Reaction: 2 Caffeoyl quinic acid o-quinone + 2 H2O = 2 5-O-[(E)-caffeoyl]-D-quinate + O2
Not balanced or not checked.
Compounds:
- Caffeoyl quinic acid o-quinone (MNXM167370; sabiorkM:23048)
- H2O (WATER; mnx:WATER), H2O, charge 0, SMILES [H]O[H]
- 5-O-[(E)-caffeoyl]-D-quinate (MNXM727309; chebi:57754), C16H17O9, charge -1, SMILES O=C(/C=C/C1=CC(O)=C(O)C=C1)O[C@@H]1C[C@@](O)(C(=O)[O-])C[C@@H](O)[C@@H]1O
- O2 (MNXM735438; chebi:15379), O2, charge 0, SMILES O=O

The same reaction in each source database:
- SABIO-RK: O2 + 2 Caffeoyl quinic acid = 2 H2O + 2 Caffeoyl quinic acid o-quinone

Names: catechol oxidase
EC numbers: 1.10.3.1 (catechol oxidase)
Source identifiers: SABIO-RK 7887
MetaNetX MNXR133527
